Schematic depiction of the major pathways involved in signaling through the ALK-MYCN axis in neuroblastoma (NB)
Dual-Specificity Phosphatases in Neuroblastoma Cell Growth and Differentiation. Caroline E. Nunes-Xavier, et al. Int J Mol Sci. 2019 Mar;20(5):1170. PMC6429076, F1

Schematic depiction of the major pathways involved in signaling through the ALK-MYCN axis in neuroblastoma (NB). ALK signals downstream mainly through the RAS-ERK1/2 MAP kinase (MAPK) pathway, as well as through the PI3K/AKT and JAK/STAT pathways, resulting in increased MYCN transcription and cell growth (straight dashed lines). Signaling through Trk neurotrophin receptors is also shown. MYCN transcriptional activity positively feeds the pathway by promoting ALK transcription (curved blue dotted lines), whereas transcriptional activity mediated by the MAPK nuclear effectors negatively feed-back the MAPK pathways by promoting the transcription of MAPK phosphatases (MKP) genes (curved red dotted line). Straight solid lines indicate direct dephosphorylation of protein substrates by MKPs or by other dual-specificity phosphatases (DUSPs). Dephosphorylation of MAPKs by MKPs is well documented, whereas evidence on the dephosphorylation of STATs or Trks by other DUSPs is limited. See text for more details.
